Ligand: C4B+2
Organism: Homo sapiens

Receptors in cell-cell communication lists:
CD46 (Membrane cofactor protein): listed by Cellinker (via LIANA)
CR1 (Complement receptor type 1): listed by Cellinker (via LIANA)